Pathway: fatty acid beta-oxidation
Organism: Escherichia coli O45:K1 (strain S88 / ExPEC)

Class: Lipid metabolism

Member: Fatty acid oxidation complex subunit alpha, gene fadB (ECS88_4294), UniProt B7MHD1, EC 4.2.1.17, 5.1.2.3, 5.3.3.8, 1.1.1.35
  a (3S)-3-hydroxyacyl-CoA + NAD(+) = a 3-oxoacyl-CoA + NADH + H(+) [RHEA:22432]
  a (3S)-3-hydroxyacyl-CoA = a (2E)-enoyl-CoA + H2O [RHEA:16105]
  a 4-saturated-(3S)-3-hydroxyacyl-CoA = a (3E)-enoyl-CoA + H2O [RHEA:20724]
  (3S)-3-hydroxybutanoyl-CoA = (3R)-3-hydroxybutanoyl-CoA [RHEA:21760]
  a (3Z)-enoyl-CoA = a 4-saturated (2E)-enoyl-CoA [RHEA:45900]
  a (3E)-enoyl-CoA = a 4-saturated (2E)-enoyl-CoA [RHEA:45228]
  Evidence for the pathway: by sequence model
Member: 3-ketoacyl-CoA thiolase, gene fadI (ECS88_2489), UniProt B7MGV8, EC 2.3.1.16
  an acyl-CoA + acetyl-CoA = a 3-oxoacyl-CoA + CoA [RHEA:21564]
  Location: Cytoplasm
  Evidence for the pathway: by sequence model
Member: Fatty acid oxidation complex subunit alpha, gene fadJ (ECS88_2488), UniProt B7MGV7, EC 4.2.1.17, 5.1.2.3, 1.1.1.35
  a (3S)-3-hydroxyacyl-CoA = a (2E)-enoyl-CoA + H2O [RHEA:16105]
  a 4-saturated-(3S)-3-hydroxyacyl-CoA = a (3E)-enoyl-CoA + H2O [RHEA:20724]
  a (3S)-3-hydroxyacyl-CoA + NAD(+) = a 3-oxoacyl-CoA + NADH + H(+) [RHEA:22432]
  (3S)-3-hydroxybutanoyl-CoA = (3R)-3-hydroxybutanoyl-CoA [RHEA:21760]
  Location: Cytoplasm
  Function: Catalyzes the formation of a hydroxyacyl-CoA by addition of water on enoyl-CoA. Also exhibits 3-hydroxyacyl-CoA epimerase and 3-hydroxyacyl-CoA dehydrogenase activities.
  Evidence for the pathway: by sequence model
